One subsystem of iLB1027_lipid, a genome-scale metabolic model of Phaeodactylum tricornutum CCAP 1055/1: 25 reactions and 32 genes.

1. Ferrocytochrome oxygenase, EC 1.14.99.3
   3 FADH2 + 2 H+ + 3 O2 + Protoheme → Biliverdin cytosol + Carbon monoxide + 3 FAD + Fe2+ + 3 H2O  (cytosol)
   Genes: (PHATRDRAFT_5902 and PHATRDRAFT_9283) or (PHATRDRAFT_12588 and PHATRDRAFT_9283) or (PHATRDRAFT_5851 and PHATRDRAFT_9283)

2. Uroporphyrinogen decarboxylase (uroporphyrinogen III), EC 4.1.1.37
   4 H+ + Uroporphyrinogen III → 4 CO2 + Coproporphyrinogen III  (cytosol)
   Genes: hemE

3. Glutamate-1-semialdehyde aminotransferase, EC 5.4.3.8
   5-Amino-4-oxopentanoate ⇌ L-Glutamate 1-semialdehyde  (chloroplast)
   Genes: PHATRDRAFT_36347

4. S-adenosyl-L-methionine:Mg-protoporphyrin IX methyltransferase
   S-Adenosyl-L-homocysteine + Magnesium protoporphyrin IX monomethyl ester ⇌ S-Adenosyl-L-methionine + Magnesium protoporphyrin  (chloroplast)
   Genes: chlM

5. Porphobilinogen synthase, EC 4.2.1.24
   2 5-Amino-4-oxopentanoate → 2 H2O + H+ + Porphobilinogen  (chloroplast)
   Genes: PHATRDRAFT_41746

6. Porphobilinogen deaminase, EC 2.5.1.61, 4.3.1.8
   H2O + 4 Porphobilinogen ⇌ Hydroxymethylbilane + 4 Ammonium  (chloroplast)
   Genes: hemC

7. Uroporphyrinogen III synthase, EC 4.2.1.75
   Hydroxymethylbilane → H2O + Uroporphyrinogen III  (chloroplast)
   Genes: HemD

8. Uroporphyrinogen decarboxylase (uroporphyrinogen III), EC 4.1.1.37
   4 H+ + Uroporphyrinogen III → 4 CO2 + Coproporphyrinogen III  (chloroplast)
   Genes: HemE_2 or HemE_1

9. Coproporphyrinogen III oxidase (O2 required), EC 1.3.3.3
   Coproporphyrinogen III + 2 H+ + 2 O2 → 2 CO2 + 2 Hydrogen peroxide + Protoporphyrinogen IX  (chloroplast)
   Genes: PHATRDRAFT_10640 or HemF_3 or HemF_1

10. Protoporphyrinogen IX oxidase, EC 1.3.3.4
   3 O2 + Protoporphyrinogen IX → 3 Hydrogen peroxide + Protoporphyrin  (chloroplast)
   Genes: PPO

11. Ferrochelatase, EC 4.99.1.1
   Fe2+ + Protoporphyrin → 2 H+ + Protoheme  (chloroplast)
   Genes: PHATRDRAFT_26952

12. Mg-protoporphyrin IX magnesium-lyase, EC 6.6.1.1
   ATP + H2O + Magnesium + Protoporphyrin → ADP + 3 H+ + Magnesium protoporphyrin + Phosphate  (chloroplast)
   Genes: PHATRDRAFT_13265 and PHATRDRAFT_10100 and PHATRDRAFT_33017

13. Glutamyl-tRNA reductase, EC 1.2.1.70
   L-Glutamyl-tRNA(Glu) + H+ + NADPH → L-Glutamate 1-semialdehyde + NADP+ + TRNA (Glu)  (chloroplast)
   Genes: HemA

14. Heme a synthase (mitochondria)
   H2O + Heme O + 2 NADP+ → 2 H+ + Heme A C49H55FeN4O6 + 2 NADPH  (mitochondria)
   Genes: PHATRDRAFT_21354

15. Heme O synthase, EC 2.5.1.-
   Farnesyl diphosphate + H2O + Protoheme ⇌ Heme O + Diphosphate  (cytosol)
   Genes: PHATRDRAFT_32550

16. 15,16-dihydrobiliverdin:ferredoxin oxidoreductase
   Biliverdin cytosol + 2 Reduced ferredoxin + 2 H+ → 15,16-Dihydrobiliverdin + 2 Oxidized ferredoxin  (chloroplast)
   Genes: PHATRDRAFT_33770 or PHATRDRAFT_10830

17. Phycoerythrobilin:ferredoxin oxidoreductase
   15,16-Dihydrobiliverdin + 2 Reduced ferredoxin + 2 H+ → 2 Oxidized ferredoxin + (3Z)-Phycoerythrobilin  (chloroplast)
   Genes: HY2

18. Magnesium-protoporphyrin-IX 13-monomethyl ester,NADPH:oxygen oxidoreductase
   3 H+ + Magnesium protoporphyrin IX monomethyl ester + 3 NADPH + 3 O2 → Divinylprotochlorophyllide a + 5 H2O + 3 NADP+  (chloroplast)

19. Divinylprotochlorophyllide oxidoreductase (light-dependent)
   Divinylprotochlorophyllide a + H+ + NADPH + Light → Divinyl chlorophyllide a + NADP+  (chloroplast)
   Genes: PHATRDRAFT_12155 or PHATRDRAFT_43164 or PHATRDRAFT_13001 or PHATRDRAFT_34307

20. Divinyl chlorophyllide vinyl-reductase, EC 1.3.1.75
   Divinyl chlorophyllide a + H+ + NADPH ⇌ Chlorophyllide a + NADP+  (chloroplast)
   Genes: PHATRDRAFT_30690

21. Chlorophyll A synthase
   Chlorophyllide a + Phytyl diphosphate → Chlorophyll a + Diphosphate  (chloroplast)
   Genes: PHATRDRAFT_12807

22. Divinylprotochlorophyllide vinyl-reductase
   Divinylprotochlorophyllide a + H+ + NADPH ⇌ NADP+ + Protochlorophyllide a  (chloroplast)
   Genes: PHATRDRAFT_30690

23. Protochlorophyllide oxidoreductase (light-dependent)
   H+ + NADPH + Protochlorophyllide a + Light → Chlorophyllide a + NADP+  (chloroplast)
   Genes: PHATRDRAFT_12155 or PHATRDRAFT_43164 or PHATRDRAFT_13001 or PHATRDRAFT_34307

24. Chlorophyll C1 synthase
   NADP+ + Protochlorophyllide a + Light → Chlorophyll c1 + H+ + NADPH  (chloroplast)

25. Chlorophyll C2 synthase
   Divinylprotochlorophyllide a + NADP+ + Light → Chlorophyll c2 + H+ + NADPH  (chloroplast)

Genes: PHATRDRAFT_5902, PHATRDRAFT_9283, PHATRDRAFT_12588, PHATRDRAFT_5851, PHATRDRAFT_12807, hemE, PHATRDRAFT_12155, PHATRDRAFT_43164, PHATRDRAFT_13001, PHATRDRAFT_34307, HemE_2, HemE_1, PHATRDRAFT_30690, PHATRDRAFT_26952, PHATRDRAFT_36347, PHATRDRAFT_13265, PHATRDRAFT_10100, PHATRDRAFT_33017, chlM, hemC, PHATRDRAFT_41746, PHATRDRAFT_10640, HemF_3, HemF_1, PPO, HemA, PHATRDRAFT_21354, HemD, PHATRDRAFT_32550, PHATRDRAFT_33770, PHATRDRAFT_10830, HY2

Subsystem: Porphyrin and chlorophyll metabolism